# Interferon alpha
KEGG drug group DG01750

Class:
  Immunological agent
  DG01752  Interferone

Members:
  D00745  Interferon alfa-2a (USAN/INN); Interferon alfa-2a (genetical recombination) (JAN)
  D02745  Interferon alfa-2b (USAN); Interferon alfa-2b (genetical recombination) (JAN)
  D03305  Interferon alfa (NAMALWA) (JP19); Interferon alfa (BALL-1) (JAN); Interferon alfa (human leukocyte) (JAN); Interferon alfa (INN)  <JP>
  D04552  Interferon alfa-n1 (USAN)
  D04553  Interferon alfa-n3 (USAN)
